MNXR101211: LPS2 18 0 18 2

Reaction: (9Z,12Z)-octadecadienoate + Monoacylglycerol 2 (homo sapiens C18:0) cytosol = Dag hs 18 0 18 2 + H2O
Not balanced or not checked.
Compounds:
- (9Z,12Z)-octadecadienoate (MNXM1108069; chebi:30245), C18H31O2, charge -1, SMILES CCCCC/C=C\C/C=C\CCCCCCCC(=O)[O-]
- Monoacylglycerol 2 (homo sapiens C18:0) cytosol (MNXM146592; biggM:mag_hs_18_0)
- Dag hs 18 0 18 2 (MNXM146137; biggM:dag_hs_18_0_18_2)
- H2O (WATER; mnx:WATER), H2O, charge 0, SMILES [H]O[H]

The same reaction in each source database:
- BiGG LPS2_18_0_18_2 (LPS2 18 0 18 2): H+ + Linoleic acid (all cis C18:2) n-6 + Monoacylglycerol 2 (homo sapiens C18:0) cytosol = H2O H2O + Dag hs 18 0 18 2[c]
